tlr2 (ZFIN:ZDB-GENE-040219-6)
Organism: Danio rerio
Type: Gene Ontology causal activity model

Annotated activities:
- tlr2 acts causally upstream of or within activation of immune response [mutant phenotype: PMID 26208853]